Pathway: AMP biosynthesis via de novo pathway
Organism: Borrelia recurrentis (strain A1)

Class: Purine metabolism

Sub-pathway: AMP from IMP
Step 1 of 2: Adenylosuccinate synthetase, gene purA (BRE_423), UniProt B5RRM9, EC 6.3.4.4
  IMP + L-aspartate + GTP = N(6)-(1,2-dicarboxyethyl)-AMP + GDP + phosphate + 2 H(+) [RHEA:15753]
  Cofactors: Mg(2+)
  Location: Cytoplasm
  Evidence for the pathway: by sequence model
